# EP4 receptor
Class: G protein-coupled receptor
Family: Prostanoid receptors
Genes: human PTGER4; mouse Ptger4; rat Ptger4

Ligands:
1. Endogenous: PGE1 (agonist, full agonist; pKi 8.7; mouse; PMID 9313928)
2. Endogenous: PGE1 (agonist, full agonist; pKi 9.2; rat; PMID 9537820)
3. Endogenous: PGE1 (agonist, full agonist; pKi 8.8; human; PMID 10952683)
4. Endogenous: PGE1 (agonist, full agonist; pEC50 9.5; human; PMID 19584306)
5. Endogenous: PGE2 (agonist, full agonist; pEC50 6.0; human; PMID 19584306)
6. Endogenous: PGE2 (agonist, full agonist; pKi 8.5-8.7; mouse; PMID 9313928, 10746663)
7. Endogenous: PGE2 (agonist, full agonist; pKi 8.1-9.1; human; PMID 16604093, 10634944, 10462542, 10952683, 17495127)
8. Endogenous: PGE2 (agonist, full agonist; pKd 8.6; mouse; PMID 9313928)
9. Endogenous: PGE2 (agonist, full agonist; pKi 9.0; rat; PMID 9537820)
10. Endogenous: PGI2 (agonist, full agonist; pKi 5.1; human; PMID 10952683)
11. Endogenous: PGD2 (agonist, full agonist; pKi 8.7-9.0; human; PMID 10462542, 10952683)
12. Endogenous: PGD2 (agonist, full agonist; pEC50 8.8; human; PMID 19584306)
13. Endogenous: PGD2 (agonist, full agonist; pKi 5.9; rat; PMID 9537820)
14. Endogenous: PGF2α (agonist, full agonist; pKi 9.1-9.5; human; PMID 10634944, 10462542, 10952683)
15. Endogenous: PGF2α (agonist, full agonist; pKi 6.2; rat; PMID 9537820)
16. Endogenous: PGF2α (agonist, full agonist; pEC50 6.0; human; PMID 19584306)
17. Approved drug: iloprost (agonist, full agonist; pKi 5.6; mouse; PMID 9313928)
18. Approved drug: iloprost (agonist, full agonist; pKi 4.6-6.7; human; PMID 10634944, 10952683, 22480736)
19. Approved drug: iloprost (agonist, full agonist; pEC50 6.4; human; PMID 22480736)
20. Approved drug: misoprostol (methyl ester) (agonist, full agonist; pKi 5.3; human; PMID 10634944)
21. Approved drug: treprostinil (agonist; pEC50 6.7; human; PMID 22480736)
22. Approved drug: treprostinil (agonist; pKi 6.1; human; PMID 22480736)
23. 1-OH-PGE1 (agonist, full agonist; pKi 6.7; mouse; PMID 9313928)
24. 11-deoxy-PGE1 (agonist; pEC50 9.3; human; PMID 19584306)
25. 11-deoxy-PGE1 (agonist, full agonist; pKi 7.6; mouse; PMID 9313928)
26. 11-deoxy-PGE1 (agonist, full agonist; pKi 8.9; human; PMID 10952683)
27. 11-deoxy-PGE2 (agonist, full agonist; pKi 9.0; rat; PMID 9537820)
28. 13,14-dihydro-PGE1 (agonist, full agonist; pKi 8.5; human; PMID 10952683)
29. 16,16-dimethyl-PGE2 (agonist, full agonist; pKi 7.4; mouse; PMID 9313928)
30. 17-phenyl-ω-trinor-PGE2 (agonist; human; PMID 27664754)
31. 19(R)-OH-PGE2 (agonist, full agonist; pKi 7.5; rat; PMID 9537820)
32. CP734432 (agonist; pEC50 9.0; human; PMID 19445930)
33. CP734432 (agonist, full agonist, selective; pIC50 8.7; human; PMID 19445930)
34. KMN-159 (agonist; pKi 9.6; rat; PMID 32334025)
35. KMN-159 (agonist, selective; pKi 9.4; human; PMID 30964292)
36. L-161,982 (EP4A) (agonist; pKi 7.6-8.5; human; PMID 11408598)
37. L-161,982 (EP4A) (agonist; pKi 7.5; rat; PMID 11408598)
38. L902688 (agonist, selective; pEC50 8.1-10.3; human; PMID 19584306, 18516068)
39. L902688 (agonist, selective; pKi 9.4; human)
40. MB-28767 (agonist, full agonist; pEC50 7.8; human; PMID 19584306)
41. MB-28767 (agonist, full agonist; pKi 6.3; mouse; PMID 9313928)
42. MB-28767 (agonist, full agonist; pKi 7.5-8.0; human; PMID 10634944, 10462542)
43. MB-28767 (agonist, full agonist; pKi 7.6; rat; PMID 9537820)
44. MRE-269 (agonist; pKi 5.3; human; PMID 17545310)
45. ONO-AE1-329 (agonist, full agonist, selective; pEC50 7.7-7.8; human; PMID 21323896, 18516068)
46. ONO-AE1-329 (agonist, full agonist; pKi 8.0; mouse; PMID 10746663)
47. ONO-AE1-437 (agonist, selective; pKi 9.1; mouse; PMID 12954235)
48. TCS 2510 (agonist; pKi 8.9; human)
49. U46619 (agonist, full agonist; pKi 5.7; human; PMID 10634944)
50. U46619 (agonist, full agonist; pKi 5.6; rat; PMID 9537820)
51. [3H]PGE2 (agonist, full agonist; pKd 9.0; rat; PMID 9537820)
52. [3H]PGE2 (agonist, full agonist; pKd 7.6-9.5; human; PMID 16604093, 10634944, 10952683, 22480736)
53. beraprost (agonist; pKi 5.1; human; PMID 17545310)
54. butaprost (free acid form) (agonist, full agonist; pKi 4.8; rat; PMID 9537820)
55. butaprost (free acid form) (agonist, full agonist; pKi 4.7; human; PMID 10634944)
56. carbacyclin (agonist, full agonist; pKi 6.5; human; PMID 10634944)
57. carbacyclin (agonist, full agonist; pKi 5.6; mouse; PMID 9313928)
58. cicaprost (agonist, full agonist; pKi 7.4; human; PMID 10634944)
59. enprostil (agonist, full agonist; pKi 7.4; human; PMID 10952683)
60. misoprostol (free acid form) (agonist, full agonist; pKi 7.6; human; PMID 10634944)
61. rivenprost (agonist, full agonist; pKi 9.2; mouse; PMID 11917107)
62. THG213.29 (allosteric modulator, negative; pIC50 5.5; rat; PMID 23152113)
63. AH23848 (antagonist; pKi 5.0; human; PMID 10634944)
64. AH23848 (antagonist; pKi 5.1; rat; PMID 9537820)
65. AH23848 (antagonist; pKi 4.9-5.6; human; PMID 10634944, 10952683)
66. AH23848 (racemic) (antagonist; pKi 5.0; rat; PMID 9537820)
67. BAY1316957 (antagonist; pIC50 7.8; human; PMID 30707023)
68. BGC201531 (antagonist, selective; pKi 7.9; human; PMID 19154437)
69. CJ-042794 (antagonist; pKi 8.5; human; PMID 18031725)
70. CR6086 (antagonist; pKd 8.7; rat; PMID 29490676)
71. CR6086 (antagonist; pKd 8.7; mouse; PMID 29490676)
72. CR6086 (antagonist; pKd 9.3; human; PMID 29490676)
73. CR6086 (antagonist; pKi 7.8; human; PMID 29490676)
74. ER819762 (antagonist; pKi 9.2; human; PMID 20163116)
75. ER819762 (antagonist, selective; pIC50 7.2; human; PMID 20423341)
76. GW 627368 (antagonist, selective; pKi 7.0-7.1; human; PMID 16604093, 15655509)
77. L-161,982 (EP4A) (antagonist, selective; pKi 7.6; human; PMID 11408598, 34239062)
78. MF 498 (antagonist, selective; pKi 9.1; human; PMID 18287210, 38773113)
79. MK-2894 (antagonist, selective; pKi 9.2; human; PMID 10634944, 20163116, 18287210)
80. ONO-AE2-227 (antagonist; pKi 8.6; mouse; PMID 11782353)
81. ONO-AE3-208 (antagonist; pKi 8.9; mouse; PMID 11927615)
82. ONO-AE3-208 (antagonist, selective; pKi 8.9; human; PMID 11927615, 30510193)
83. ONO-AE3-240 (antagonist; pKi 7.2; mouse; PMID 12538661)
84. TG11-77 (antagonist; pKB 5.3; human; PMID 31904232)
85. TG6-129 (antagonist; pKB 5.4; human; PMID 23914286)
86. compound 47 [PMID: 35640059] (antagonist, selective; pIC50 8.3; human; PMID 35640059)
87. evatanepag (antagonist; pKi 8.6; human; PMID 18155068)
88. grapiprant (antagonist, selective; pKi 7.9; human; PMID 17495127)
89. palupiprant (antagonist, selective; pKi 8.2; human; PMID 28920002, 32554609)

Rank order of potency: PGE2 = PGE1 > PGF2α, PGI2 > PGD2, thromboxane A2 (Human)
Rank order of potency: PGE2 = PGE1 > PGF2α, PGI2 > PGD2, thromboxane A2 (Mouse)
Rank order of potency: PGE2 = PGE1 > PGF2α, PGI2 > PGD2, thromboxane A2 (None)
Rank order of potency: PGE2 = PGE1 > PGF2α, PGI2 > PGD2, thromboxane A2 (Rat)